Aqp1 (MGI:MGI:103201)
Organism: Mus musculus
Type: Gene Ontology causal activity model

Annotated activities:
- Aqp1 acts causally upstream of or within secretory granule organization [mutant phenotype: PMID 18511498]
- Aqp1 acts causally upstream of or within water transport (occurs in outer renal medulla vasa recta) [mutant phenotype: PMID 10642600]
- Aqp1 acts causally upstream of or within renal water absorption [mutant phenotype: PMID 10724035]
- Aqp1 acts causally upstream of or within positive regulation of cell migration [mutant phenotype: PMID 19298815]
- Aqp1 acts causally upstream of or within water transport (occurs in peritoneal cavity) [mutant phenotype: PMID 16508653]
- Aqp1 acts causally upstream of or within camera-type eye morphogenesis [mutant phenotype: PMID 11891232]
- Aqp1 acts causally upstream of or within sensory perception of pain [mutant phenotype: PMID 16476579]
- Aqp1 acts causally upstream of or within glomerular filtration [mutant phenotype: PMID 15283758]
- Aqp1 acts causally upstream of or within water transport (occurs in metanephros) [mutant phenotype: PMID 15647389]
- Aqp1 acts causally upstream of or within water transport (occurs in lung vascular element; occurs in blood vessel endothelial cell) [mutant phenotype: PMID 10613915]
- Aqp1 acts causally upstream of or within water transport (occurs in lung) [mutant phenotype: PMID 11078688]
- Aqp1 acts causally upstream of or within multicellular organismal-level water homeostasis [mutant phenotype: PMID 12034763]
- Aqp1 acts causally upstream of or within water transport (occurs in blood vessel endothelial cell; occurs in capillary endothelium) [mutant phenotype: PMID 10613915]
- Aqp1 acts causally upstream of or within water transport (occurs in peritoneum) [mutant phenotype: PMID 9886922]
- Aqp1 acts causally upstream of or within corticotropin secretion (occurs in adenohypophysis pars anterior) [mutant phenotype: PMID 18511498]
- Aqp1 acts causally upstream of or within water transport (occurs in renal proximal tubule) [mutant phenotype: PMID 10836992]
- Aqp1 acts causally upstream of or within wound healing (occurs in cornea stroma) [mutant phenotype: PMID 19298815]
- Aqp1 acts causally upstream of or within water transport [mutant phenotype: PMID 16936111]
- Aqp1 acts causally upstream of or within water transport (occurs in erythrocyte) [mutant phenotype: PMID 11035042]
- Aqp1 acts causally upstream of or within lipid digestion [mutant phenotype: PMID 11121384]
- Aqp1 acts causally upstream of or within water transport (occurs in lung vascular element) [mutant phenotype: PMID 10021464]
- Aqp1 acts causally upstream of or within secretion by cell [mutant phenotype: PMID 18511498]
- Aqp1 has water channel activity [author statement supported by traceable reference: PMID 11066060]
- Aqp1 has water transmembrane transporter activity [direct assay: PMID 10644730]
Other statements:
- Aqp1 (located in apical plasma membrane (part of gallbladder epithelium; part of columnar/cuboidal epithelial cell)) [direct assay: PMID 19179619]
- Aqp1 (located in apical plasma membrane) [direct assay: PMID 21705333]
- Aqp1 (located in axon (part of spinal cord dorsal horn; part of sensory processing neuron)) [direct assay: PMID 17257750]
- Aqp1 (located in dense core granule membrane) [sequence orthology: GO_REF:0000008]
- Aqp1 (located in extracellular exosome (part of reticulocyte)) [direct assay: PMID 19724054]
- Aqp1 (located in membrane (part of adenohypophysis pars anterior)) [direct assay: PMID 18511498]
- Aqp1 (located in membrane (part of adrenal gland)) [direct assay: PMID 18511498]
- Aqp1 (located in membrane (part of metanephros)) [direct assay: PMID 12181190]
- Aqp1 (located in membrane (part of metanephros)) [direct assay: PMID 15952169]
- Aqp1 (located in membrane (part of retina)) [direct assay: PMID 15952169]
- Aqp1 (located in plasma membrane (part of capillary endothelium; part of blood vessel endothelial cell)) [direct assay: PMID 16508653]
- Aqp1 (located in plasma membrane (part of endothelial cell; part of cornea endothelium)) [direct assay: PMID 11891232]
- Aqp1 (located in plasma membrane (part of erythrocyte)) [direct assay: PMID 12133842]
- Aqp1 (located in plasma membrane (part of lens epithelium; part of epithelial cell)) [direct assay: PMID 17377981]
- Aqp1 (located in plasma membrane (part of lung vascular element; part of blood vessel endothelial cell)) [direct assay: PMID 11078688]
- Aqp1 (located in plasma membrane (part of peritoneum; part of blood vessel endothelial cell)) [direct assay: PMID 16508653]
- Aqp1 (located in plasma membrane (part of spinal cord dorsal horn; part of sensory processing neuron)) [direct assay: PMID 17257750]
- Aqp1 (located in plasma membrane) [author statement supported by traceable reference: PMID 11066060]